Relations of Homo sapiens SPIRE1 in Comparative Toxicogenomics Database, through Pathway Commons
Gene-to-gene relations here were derived automatically, often by joining two papers through a shared chemical. They need not mean that one gene acts on the other.

SPIRE1 has its expression controlled by NOG [PMID 27188386].
SPIRE1 has its state changed by AQP7 [PMID 11972053, 32406909]; AQP9 [PMID 11972053, 19341753, 32406909]; AS3MT [PMID 28537708, 32406909]; CTSL [PMID 23968587, 32406909]; GSTO1 [PMID 16930657, 32406909]; PNP [PMID 12928150, 19248796, 32406909]; SLCO1B1 [PMID 16479312, 32406909].
SPIRE1 is affected by (-)-epigallocatechin 3-gallate [PMID 22079256]; 14-Deoxy-11,12-didehydroandrographolide [PMID 22101062]; 2-methylcholine [PMID 21179406]; CGP 52608 [PMID 28238834]; Copper [PMID 24690739]; FR900359 [PMID 37730182]; N(alpha)-methyl-L-tryptophan [PMID 31054353]; Zinc deficiency [PMID 18593933]; all-trans-retinoic acid [PMID 33167477]; aristolochic acid A [PMID 33212167]; arsenite(3-) [PMID 32406909]; benzo[a]pyrene [PMID 19770486, 20064835, 27901495]; benzo[a]pyrene diol epoxide I [PMID 19150397]; caffeine [PMID 35688186]; carbamazepine [PMID 25979313]; copper(II) sulfate [PMID 19549813]; crocidolite asbestos [PMID 18687144]; cyclosporin A [PMID 19770486, 20106945, 25562108, 27989131]; disulfiram [PMID 24690739]; dorsomorphin [PMID 27188386]; doxorubicin [PMID 29803840]; hydrogen peroxide [PMID 20044591]; ivermectin [PMID 32959892]; lead(0) [PMID 37386098]; leflunomide [PMID 28988120].
SPIRE1 is affected by nickel atom [PMID 25583101]; p-chloromercuribenzoic acid [PMID 26272509, 27188386]; paracetamol [PMID 29067470, 33387578]; perfluorononanoic acid [PMID 32588087]; phenobarbital [PMID 19159669]; potassium chromate [PMID 22079256]; sodium arsenite [PMID 34032870]; sunitinib [PMID 31533062]; trichostatin A [PMID 24935251]; valproic acid [PMID 23179753, 24383497, 24935251, 25192806, 25979313, 26272509 and 3 more].
SPIRE1 is in a complex with G3BP1; RORA.